# TNFRSF1B-TRAF1-TRAF2 complex

Organism: Homo sapiens
Source: CORUM
Cell line: HEK293 cells
Purification: gst pull down
Reference: PMID 8069916

TRAF1 and TRAF2 form a heterodimeric complex that associates with the cytoplasmic domain of TNF-R2 (TNFRSF1B). TRAF2 binds directly to TNF-R2 and TRAF1 interacts with TNF-R2 only indirectly via heterodimer formation with TRAF2.

Subunits (3):
- TNFRSF1B (TNF receptor superfamily member 1B): Tumor necrosis factor receptor superfamily member 1B
- TRAF1 (TNF receptor associated factor 1): TNF receptor-associated factor 1
- TRAF2 (TNF receptor associated factor 2): TNF receptor-associated factor 2

Synonyms: TNF-R2-TRAF1-TRAF2 complex; p75-TRAF1-TRAF2 complex
Functions: tumor necrosis factor receptor superfamily complex; tumor necrosis factor receptor activity; tumor necrosis factor-mediated signaling pathway
